Compound: (E)-4-Nitrostilbene
KEGG compound C14662
Also called: trans-p-Nitrostilbene

[Properties]
* Formula: C14H11NO2
* Exact mass: 225.079
* Mol weight: 225.2426

[Classification]
* Lipids > PK  Polyketides > PK13 Aromatic polyketides > PK1309 Diphenyl ethers, biphenyls, dibenzyls and stilbenes

[Cross-references]
* CAS: 1694-20-8
* PubChem: 17395661
* ChEBI: 377106
* LIPIDMAPS: LMPK13090020
* NIKKAJI: J854.751C
